Curated chemical-gene interactions, Comparative Toxicogenomics Database
Organism: Rattus norvegicus

The compound results in decreased expression of mRNA:
- Bad, Bax, Casp3, Cdkn1a, Cdkn1b, Tp53 (PMID 16014740)

The compound results in increased expression of mRNA:
- Ccnd2, Ccne1, E2f1 (PMID 16014740)

Compound: diethanolamine (MeSH C020283)
